# CPT1C
Type: protein
Organism: Homo sapiens
Identifier: Q8TCG5
Protein name: Palmitoyl thioesterase CPT1C

Curated causal relations that act on it:
- PRKAA1 (5'-AMP-activated protein kinase catalytic subunit alpha-1) increases the expression of CPT1C by transcriptional regulation (indirect).
  Evidence (PMID 21892142; Homo sapiens): In 2010, bungard et al., reported that ampk can target transcriptional regulation through phosphorylation of histone h2b on serine3681. Cells expressing a mutant h2b s36a blunted the induction of stress genes upregulated by ampk including p21 and cpt1c.
- malonyl-CoA (small molecule) down-regulates the activity of CPT1C by binding.
  Evidence (PMID 14517221; Homo sapiens): Carnitine palmitoyltransferase 1A (CPT1A) is the key regulatory enzyme of hepatic long-chain fatty acid beta-oxidation. The first component of this system is CPT1, an integral mitochondrial outer membrane protein, which catalyzes the transfer of long-chain acyl group of the acyl-CoA ester to carnitine. CPT1 is tightly regulated by its physiological inhibitor malonyl-CoA, the first intermediate in fatty acid biosynthesis. Three CPT1 isoforms with various tissue distribution and encoded by distinct genes have been identified (1., 2.): a liver (CPT1A or L-CPT1) (8.), a muscle (CPT1B or M-CPT1) (9.), and a brain isoform (CPT1C).